Organism: Mycobacterium tuberculosis H37Rv
Source: Abasy Atlas

Repressed targets (4):
- Rv2990c, hypothetical protein: weak evidence
- ppe3, PPE family protein PPE3: weak evidence
- PE15, PE family protein PE15: weak evidence
- Rv2059, hypothetical protein: weak evidence

Targets with no stated sign (5):
- rpmB2, 50S ribosomal protein L28: weak evidence
- Rv0106, hypothetical protein: weak evidence
- eccA3, ESX-3 secretion system protein EccA: weak evidence
- Rv2991, hypothetical protein: weak evidence
- Rv1117, hypothetical protein: weak evidence

Regulon: zur regulon
Regulator gene: zinc uptake regulation protein
